Protein: ERBB3 (erb-b2 receptor tyrosine kinase 3)
Organism: Homo sapiens
Source: PhosphoSitePlus regulatory sites
Protein type: EC 2.7.10.1; KINASE; Kinase, protein; Membrane protein, integral; Oncoprotein; Protein kinase, TK; Protein kinase, tyrosine (receptor)
UniProt: P21860

Modified sites with a known effect (9):
- Y1054 phosphorylation: LLSPSSGyMPMNQGN | function: molecular association, regulation | process: carcinogenesis, induced; cell motility, induced | protein binding: PIK3R2 (induced); PIK3R1 (induced) | note: chemotaxis and invasion | PMID 16729043; 21725367
- Y1197 phosphorylation: EEDEDEEyEYMNRRR | function: molecular association, regulation; enzymatic activity, induced | process: carcinogenesis, induced; cell growth, induced; cell motility, induced; apoptosis, inhibited; signaling pathway regulation | protein binding: GRB2 (induced); GRB7 (induced); PIK3R2 (induced); PIK3R1 (induced) | note: Grb2 binding is reduced campared with Grb7.; induces ERBB3/PI3K/mTOR pathway; chemotaxis and invasion | PMID 16729043; 21725367; 34320350; 9516479
- Y1199 phosphorylation: DEDEEYEyMNRRRRH | function: molecular association, regulation | protein binding: GRB2 (induced) | PMID 16729043
- Y1222 phosphorylation: SSLEELGyEYMDVGS | function: molecular association, regulation; enzymatic activity, induced | process: carcinogenesis, induced; cell growth, induced; cell motility, induced; apoptosis, inhibited; signaling pathway regulation | protein binding: PIK3R2 (induced); PIK3R1 (induced) | note: induces ERBB3/PI3K/mTOR pathway; chemotaxis and invasion | PMID 16729043; 21725367; 34320350
- Y1260 phosphorylation: GTTPDEDyEYMNRQR | function: molecular association, regulation | process: carcinogenesis, induced; cell motility, induced | protein binding: PIK3R2 (induced); PIK3R1 (induced) | note: chemotaxis and invasion | PMID 16729043; 21725367
- Y1262 phosphorylation: TPDEDYEyMNRQRDG | function: molecular association, regulation | protein binding: GRB2 (induced); GRB7 (induced) | note: Grb2 binding is reduced campared with Grb7. | PMID 16729043; 9516479
- Y1276 phosphorylation: GGGPGGDyAAMGACP | function: molecular association, regulation | process: carcinogenesis, induced; cell motility, induced | protein binding: PIK3R2 (induced); PIK3R1 (induced) | note: chemotaxis and invasion | PMID 16729043; 21725367
- Y1289 phosphorylation: CPASEQGyEEMRAFQ | function: activity, induced; molecular association, regulation; enzymatic activity, induced | process: carcinogenesis, induced; cell growth, induced; cell motility, induced; apoptosis, inhibited; signaling pathway regulation; cell growth, altered | protein binding: PIK3R2 (induced); PIK3R1 (induced) | PMID 16729043; 20227043; 21725367; 21918175; 31978707; 32029900; 34320350; 34385295
- Y1328 phosphorylation: SAFDNPDyWHSRLFP | function: molecular association, regulation | protein binding: SHC1 (induced) | PMID 16729043
